MNXR116837: femX (gene name)

Reaction: beta-D-GlcNAc-(1->4)-Mur2Ac(oyl-L-Ala-D-isoglutaminyl-L-Lys-(N(6)-Gly)-D-Ala-D-Ala)-di-trans,octa-cis-undecaprenyl diphosphate + a tRNAGly = beta-D-GlcNAc-(1->4)-Mur2Ac(oyl-L-Ala-D-isoglutaminyl-L-Lys-D-Ala-D-Ala)-di-trans,octa-cis-undecaprenyl diphosphate + a glycyl-[tRNAGly]
Not balanced or not checked.
EC numbers: 2.3.2.16 (lipid II:glycine glycyltransferase)

The same reaction in each source database:
- MetaCyc RXN-11295: Und-PP-[beta-D-GlcNAc-(1->4)]-MurNAc-L-Ala-gamma-D-iGln-L-Lys-D-Ala-D-Ala + a glycyl-[tRNAGly] => Und-PP-[beta-D-GlcNAc-(1->4)]-MurNAc-L-Ala-gamma-D-iGln-(N6-Gly)-L-Lys-D-Ala-D-Ala + a tRNAGly + H+
- ModelSEED rxn21614 (femX (gene name); N-acetylmuramoyl-L-alanyl-D-glutamyl-L-lysyl-D-alanyl-D-alanine-diphosphoundecaprenyl-N-acetylglucosamine:N6-glycine transferase; RXN-11295.c; alanyl-D-alanine-diphospho-ditrans,octacis-undecaprenyl-N-acetylglucosamine:glycine N6-glycyltransferase; lipid II:glycine glycyltransferase): GlcNAc-(1->4)-MurNAc(oyl-L-Ala-gamma-D-iGln-L-Lys-D-Ala-D-Ala)-diphosphoundecaprenol + Charged-GLY-tRNAs = H+ + GlcNAc-(1->4)-MurNAc(oyl-L-Ala-gamma-D-iGln-L-Lys-(Gly)-D-Ala-D-Ala)-diphosphoundecaprenol + GLY-tRNAs
